Rnd2 (MGI:MGI:1338755)
GO-CAM causal activity model. Organism: Mus musculus.

Annotated activities:
- Rnd2 acts causally upstream of or within positive regulation of collateral sprouting [PMID 22465231]
- Rnd2 has protein binding; input Syp [PMID 18706977]